Simplexvirus uracil-DNA glycosylase
KEGG ortholog K26513
Symbol: UL2
EC: 3.2.2.27

Functional classification:
- KEGG Orthology (KO) > Brite Hierarchies > Viral protein families > Viral proteins
- Enzymes > 3. Hydrolases > 3.2  Glycosylases > 3.2.2  Hydrolysing N-glycosyl compounds > 3.2.2.27  uracil-DNA glycosylase
- Viral proteins > dsDNA viruses > Human herpes simplex virus 1/2

Cross-references:
- GO: 0004844

References:
- Focher F et al. Herpes simplex virus type 1 uracil-DNA glycosylase: isolation and selective inhibition by novel uracil derivatives. Biochem J 292 ( Pt 3):883-9 (1993) PMID:8391260
